One subsystem of iLB1027_lipid, a genome-scale metabolic model of Phaeodactylum tricornutum CCAP 1055/1: 23 reactions and 18 genes.

reaction | equation | compartment | EC | gene rule | PMID
All-trans-nonaprenyl-diphosphate synthase [geranyl-diphosphate specific] | Geranyl diphosphate + 7 Isopentenyl diphosphate → All-trans-Nonaprenyl diphosphate + 7 Diphosphate | mitochondria | - | PHATRDRAFT_16615 | -
1-deoxy-D-xylulose-5-phosphate synthase | Glyceraldehyde 3-phosphate + H+ + Pyruvate → CO2 + 1-deoxy-D-xylulose 5-phosphate | chloroplast | 2.2.1.7 | PHATRDRAFT_draft1689 | -
1-deoxy-D-xylulose-5-phosphate reductoisomerase | 1-deoxy-D-xylulose 5-phosphate + H+ + NADPH ⇌ 2-C-methyl-D-erythritol 4-phosphate + NADP+ | chloroplast | 1.1.1.267 | PHATRDRAFT_9258 | -
2-C-methyl-D-erythritol 4-phosphate cytidylyltransferase | 2-C-methyl-D-erythritol 4-phosphate + CTP + H+ ⇌ 4-(cytidine 5'-diphospho)-2-C-methyl-D-erythritol + Diphosphate | chloroplast | 2.7.7.60 | PHATRDRAFT_21829 | -
4-(cytidine 5'-diphospho)-2-C-methyl-D-erythritol kinase | 4-(cytidine 5'-diphospho)-2-C-methyl-D-erythritol + ATP → 2-phospho-4-(cytidine 5'-diphospho)-2-C-methyl-D-erythritol + ADP + H+ | chloroplast | 2.7.1.148 | Phatr3_EG01594 | -
2-C-methyl-D-erythritol 2,4-cyclodiphosphate synthase | 2-phospho-4-(cytidine 5'-diphospho)-2-C-methyl-D-erythritol → 2-C-methyl-D-erythritol 2,4-cyclodiphosphate + CMP | chloroplast | 4.6.1.12 | PHATRDRAFT_12330 | -
4-hydroxy-3-methylbut-2-en-1-yl-diphosphate:oxidized ferredoxin oxidoreductase | 2-C-methyl-D-erythritol 2,4-cyclodiphosphate + 2 Reduced ferredoxin + H+ → 2 Oxidized ferredoxin + 1-hydroxy-2-methyl-2-(E)-butenyl 4-diphosphate + H2O | chloroplast | - | HDS | -
Isopentenyl-diphosphate synthase | 1-hydroxy-2-methyl-2-(E)-butenyl 4-diphosphate + H+ + NADPH → H2O + Isopentenyl diphosphate + NADP+ | chloroplast | 1.17.1.2 | PHATRDRAFT_41845 | -
Farnesyl pyrophosphate synthase | Geranyl diphosphate + Isopentenyl diphosphate → Farnesyl diphosphate + Diphosphate | chloroplast | - | PHATRDRAFT_19000 | -
Geranylgeranyl diphosphate synthase | Farnesyl diphosphate + Isopentenyl diphosphate → Geranylgeranyl diphosphate + Diphosphate | chloroplast | - | PHATRDRAFT_19000 | -
Geranylgeranyl diphosphate reductase | Geranylgeranyl diphosphate + 3 H+ + 3 NADPH ⇌ 3 NADP+ + Phytyl diphosphate | chloroplast | 1.3.1.83 | PHATRDRAFT_31683 | -
Geranyl pyrophosphate synthase, chloroplast | Dimethylallyl diphosphate + Isopentenyl diphosphate → Geranyl diphosphate + Diphosphate | chloroplast | - | PHATRDRAFT_19000 | -
All-trans-nonaprenyl-diphosphate synthase [geranyl-diphosphate specific] | Geranyl diphosphate + 7 Isopentenyl diphosphate → All-trans-Nonaprenyl diphosphate + 7 Diphosphate | chloroplast | - | PHATRDRAFT_15180 | -
Isopentenyl-diphosphate Delta-isomerase, chloroplast | Isopentenyl diphosphate ⇌ Dimethylallyl diphosphate | chloroplast | 5.3.3.2 | PHATRDRAFT_12533 | -
Dimethylallyl-diphosphate synthase | 1-hydroxy-2-methyl-2-(E)-butenyl 4-diphosphate + H+ + NADPH → Dimethylallyl diphosphate + H2O + NADP+ | chloroplast | 1.17.1.2 | PHATRDRAFT_41845 | -
Hydroxymethylglutaryl CoA synthase  mitochondrial | Acetoacetyl-CoA + Acetyl-CoA + H2O → CoA + H+ + Hydroxymethylglutaryl CoA | mitochondria | 2.3.3.10 | PHATRDRAFT_16649 | -
Hydroxymethylglutaryl CoA reductase | 2 H+ + Hydroxymethylglutaryl CoA + 2 NADPH → CoA + R Mevalonate + 2 NADP+ | cytosol | 1.1.1.34 | PHATRDRAFT_16870 | -
Mevalonate kinase  atp | ATP + R Mevalonate → R 5 Phosphomevalonate + ADP + H+ | cytosol | 2.7.1.36 | MK | -
Phosphomevalonate kinase | R 5 Phosphomevalonate + ATP → R 5 Diphosphomevalonate + ADP | cytosol | 2.7.4.2 | Phatr3_EG01590 | -
Diphosphomevalonate decarboxylase | R 5 Diphosphomevalonate + ATP → ADP + CO2 + Isopentenyl diphosphate + Phosphate | cytosol | 4.1.1.33 | MPDC | -
Geranyltranstransferase | Geranyl diphosphate + Isopentenyl diphosphate → Farnesyl diphosphate + Diphosphate | cytosol | 2.5.1.10 | PHATRDRAFT_47271 or PHATRDRAFT_47271 | -
Farnesyltranstransferase | Farnesyl diphosphate + Isopentenyl diphosphate → Geranylgeranyl diphosphate + Diphosphate | cytosol | 2.5.1.29 | PHATRDRAFT_47271 or PHATRDRAFT_47271 | -
Dimethylallyltranstransferase | Dimethylallyl diphosphate + Isopentenyl diphosphate → Geranyl diphosphate + Diphosphate | cytosol | 2.5.1.1 | PHATRDRAFT_47271 or PHATRDRAFT_47271 | -

Genes: PHATRDRAFT_16615, PHATRDRAFT_47271, PHATRDRAFT_19000, PHATRDRAFT_12533, PHATRDRAFT_41845, PHATRDRAFT_31683, PHATRDRAFT_21829, PHATRDRAFT_9258, Phatr3_EG01594, PHATRDRAFT_draft1689, HDS, PHATRDRAFT_16649, PHATRDRAFT_16870, MK, Phatr3_EG01590, MPDC, PHATRDRAFT_12330, PHATRDRAFT_15180

Subsystem: Biosynthesis of steroids: Terpenoid backbone synthesis